# Dimethylglycine Dehydrogenase Deficiency (SMP0000242, PW000197)

Organism: Homo sapiens
Category: Metabolite Pathway / Disease

## Reactions
1. Betaine + Homocysteine => Dimethylglycine + L-Methionine; in Cytosol
2. Water + Dimethylglycine => Sarcosine + Formaldehyde; catalyst: Dimethylglycine dehydrogenase, mitochondrial (DMGDH); EC 1.5.8.4; in Mitochondrion
3. Water + Sarcosine => Glycine + Formaldehyde; catalyst: Sarcosine dehydrogenase, mitochondrial (SARDH); EC 1.5.8.3; in Mitochondrial Matrix
4. Acetyl-CoA + Glycine => Coenzyme A + L-2-Amino-3-oxobutanoic acid; catalyst: 2-amino-3-ketobutyrate coenzyme A ligase, mitochondrial (GCAT); EC 2.3.1.29; in Mitochondrial Matrix
5. L-2-Amino-3-oxobutanoic acid => Carbon dioxide + Aminoacetone; in Mitochondrial Inner Membrane
6. Oxygen + Water + Aminoacetone => Ammonia + Hydrogen peroxide + Pyruvaldehyde; catalyst: Amine oxidase [flavin-containing] A (MAOA); EC 1.4.3.4; in Mitochondrial Outer Membrane
7. NAD + Pyruvaldehyde => Water + Pyruvic acid + NADH; catalyst: Aldehyde dehydrogenase, mitochondrial (ALDH2); EC 1.2.1.3; in Mitochondrial Matrix
8. Glycine + Pyruvic acid <=> L-Alanine + Glyoxylic acid; catalyst: Serine--pyruvate aminotransferase (AGXT); in Mitochondrion
9. Succinyl-CoA + Glycine => Coenzyme A + 5-Aminolevulinic acid; catalyst: 5-aminolevulinate synthase, nonspecific, mitochondrial (ALAS1); EC 2.3.1.37; in Mitochondrion
10. Glycine + L-Arginine <=> Orotidylic acid + Guanidoacetic acid; catalyst: Glycine amidinotransferase, mitochondrial (GATM); EC 2.1.4.1; in Mitochondrion
11. S-Adenosylhomocysteine + Guanidoacetic acid => Creatine + S-Adenosylmethionine; catalyst: Guanidinoacetate N-methyltransferase (GAMT); EC 2.1.1.2; in Cytosol
12. Glycine + Glycyl-tRNA + Adenosine triphosphate => Adenosine monophosphate + Glycyl-tRNA(Gly) + Pyrophosphate; catalyst: Glycine--tRNA ligase (GARS1); EC 6.1.1.14; in Cytoplasm
13. S-Adenosylhomocysteine + Sarcosine <=> Glycine + S-Adenosylmethionine; catalyst: Glycine N-methyltransferase (GNMT); EC 2.1.1.20; in Cytosol
14. Adenosine triphosphate + Glyceric acid <=> Adenosine diphosphate + 3-Phosphoglyceric acid; catalyst: Glycerate kinase (GLYCTK); EC 2.7.1.31; in Cytosol
15. NAD + 3-Phosphoglyceric acid <=> NADH + Phosphohydroxypyruvic acid; catalyst: D-3-phosphoglycerate dehydrogenase (PHGDH); EC 1.1.1.95; in Cytosol
16. Phosphohydroxypyruvic acid + L-Glutamic acid <=> Oxoglutaric acid + Phosphoserine; catalyst: Phosphoserine aminotransferase (PSAT1); EC 2.6.1.52; in Cytosol
17. Phosphoserine + Water => Phosphate + L-Serine; catalyst: Phosphoserine phosphatase (PSPH); EC 3.1.3.3; in Cytosol
18. L-Serine + Homocysteine => Water + L-Cystathionine; in Cytosol
19. L-Cystathionine + Water => L-Cysteine + Ammonia + 2-Ketobutyric acid; catalyst: Cystathionine gamma-lyase (CTH); EC 4.4.1.1; in Cytosol
20. L-Serine + Pyruvic acid <=> Hydroxypyruvic acid + L-Alanine; catalyst: Serine--pyruvate aminotransferase (AGXT); in Mitochondrion
21. L-Serine => D-Serine; catalyst: Serine racemase (SRR); in Cytosol
22. Adenosine triphosphate + L-Serine + L-Seryl-tRNA => Adenosine monophosphate + L-Seryl-tRNA(Ser) + Pyrophosphate; catalyst: Serine--tRNA ligase, cytoplasmic (SARS1); EC 6.1.1.11; in Cytoplasm
23. L-Serine <=> Ammonia + Pyruvic acid; catalyst: L-serine dehydratase/L-threonine deaminase (SDS); in Cytosol
24. Tetrahydrofolic acid + L-Serine <=> Glycine + 5,10-Methylene-THF + Water; catalyst: Serine hydroxymethyltransferase, cytosolic (SHMT1); EC 2.1.2.1; in Cytosol
25. 5,10-Methylene-THF + Glycine + Water <=> L-Serine + Tetrahydrofolic acid; catalyst: Serine hydroxymethyltransferase, mitochondrial (SHMT2); EC 2.1.2.1; in Mitochondrial Matrix
26. 8-[(Aminomethyl)sulfanyl]-6-sulfanyloctanoic acid + Tetrahydrofolic acid => Ammonia + Dihydrolipoate + 5,10-Methylene-THF; catalyst: Aminomethyltransferase, mitochondrial (AMT); EC 2.1.2.10; in Mitochondrion
27. NAD + Dihydrolipoate => (R)-lipoic acid + NADH; catalyst: Dihydrolipoyl dehydrogenase, mitochondrial (DLD); EC 1.8.1.4; in Mitochondrion
28. (R)-lipoic acid + Glycine => Carbon dioxide + 8-[(Aminomethyl)sulfanyl]-6-sulfanyloctanoic acid; catalyst: Glycine dehydrogenase [decarboxylating], mitochondrial (GLDC); EC 1.4.4.2; in Mitochondrion

## Linked pathways
Gluconeogenesis (SMP0000128) via 3-Phosphoglyceric acid; Sphingolipid Metabolism (SMP0000034) via L-Serine; Glycolysis (SMP0000040) via 3-Phosphoglyceric acid; Pyruvate Metabolism (SMP0000060) via Pyruvic acid; Cysteine Metabolism (SMP0000013) via L-Cysteine

## Proteins
Glycine N-methyltransferase (GNMT, Q14749); Amine oxidase [flavin-containing] A (MAOA, P21397); Serine racemase (SRR, Q9GZT4); Phosphoserine aminotransferase (PSAT1, Q9Y617); Glycine dehydrogenase [decarboxylating], mitochondrial (GLDC, P23378); Glycerate kinase (GLYCTK, Q8IVS8); Cystathionine gamma-lyase (CTH, P32929); Glycine--tRNA ligase (GARS1, P41250); Phosphoserine phosphatase (PSPH, P78330); Serine--tRNA ligase, cytoplasmic (SARS1, P49591); 2-amino-3-ketobutyrate coenzyme A ligase, mitochondrial (GCAT, O75600); Dihydrolipoyl dehydrogenase, mitochondrial (DLD, P09622); Dimethylglycine dehydrogenase, mitochondrial (DMGDH, Q9UI17); Aldehyde dehydrogenase, mitochondrial (ALDH2, P05091); 5-aminolevulinate synthase, nonspecific, mitochondrial (ALAS1, P13196); Glycine amidinotransferase, mitochondrial (GATM, P50440); D-3-phosphoglycerate dehydrogenase (PHGDH, O43175); L-serine dehydratase/L-threonine deaminase (SDS, P20132); Guanidinoacetate N-methyltransferase (GAMT, Q14353); Aminomethyltransferase, mitochondrial (AMT, P48728); Serine hydroxymethyltransferase, cytosolic (SHMT1, P34896); Sarcosine dehydrogenase, mitochondrial (SARDH, Q9UL12); Serine hydroxymethyltransferase, mitochondrial (SHMT2, P34897); Serine--pyruvate aminotransferase (AGXT, P21549)

## Metabolites
(R)-lipoic acid; 2-Ketobutyric acid; 3-Phosphoglyceric acid; 5,10-Methylene-THF; 5-Aminolevulinic acid; 8-[(Aminomethyl)sulfanyl]-6-sulfanyloctanoic acid; Acetyl-CoA; Adenosine diphosphate; Adenosine monophosphate; Adenosine triphosphate; Aminoacetone; Ammonia; Carbon dioxide; Coenzyme A; Creatine; D-Serine; Dihydrolipoate; Dimethylglycine; Formaldehyde; Glyceric acid; Glycine; Glyoxylic acid; Guanidoacetic acid; Homocysteine; Hydrogen peroxide; Hydroxypyruvic acid; L-2-Amino-3-oxobutanoic acid; L-Alanine; L-Arginine; L-Cystathionine; L-Cysteine; L-Glutamic acid; L-Methionine; L-Serine; NAD; NADH; Orotidylic acid; Oxoglutaric acid; Oxygen; Phosphate; Phosphohydroxypyruvic acid; Phosphoserine; Pyrophosphate; Pyruvaldehyde; Pyruvic acid; S-Adenosylhomocysteine; S-Adenosylmethionine; Sarcosine; Succinyl-CoA; Tetrahydrofolic acid; Water; Betaine

## Description
Dimethylglycine dehydrogenase deficiency, also called DMGDH deficiency and dimethylglycinuria, is a rare inborn error of metabolism (IEM) and autosomal recessive disorder of glycine metabolism caused by a defective DMGDH gene. DMGDH codes for the mitochondrial protein dimethylglycine dehydrogenase which catalyzes the conversion of dimethylglycine into sarcosine. This disorder is characterized by a large accumulation of N,N-dimethylglycine (DMG) and creatinine kinase in serum, and DMG in the urine. Symptoms of the disorder include an unusual fish-like odour and muscle weakness. It is estimated that DMGDH deficiency affects 1 in 1 000 000 individuals.

## References
PMID 10102904, PMID 10767172, PMID 3418353, PMID 3387449, PMID 1886775, PMID 8561277, PMID 3582651, PMID 3562250, PMID 10712613, PMID 14702039, PMID 10591208, PMID 11231903, PMID 10444331